Reaction: (Z,S)-Jasmolone <=> (Z,S)-Cinerolone
KEGG reaction R13651

Equation
(Z,S)-Jasmolone <=> (Z,S)-Cinerolone
